SAV1 (Homo sapiens): relations recorded in PhosphoSitePlus

SAV1 has its phosphorylation controlled by STK3 [PMID 18691976, 19369195, 20097925, 21712546, 21944251, 23186163 and 4 more].